Text mining of the figure suggests these Homo sapiens genes: PTEN, SMAD7, EGFR, SMAD2, SMAD3, SMAD4, JAG1, GRB2, MTOR, KRAS, APC, GSK3B

Caption: The Notch, PI3K, TGF-β, Wnt/B-catenin, and EGFR/Ras signaling pathways are interacting with each other. Notch signaling regulates Wnt pathway through disheveled and Wnt signaling actives Jagged-1 []. Also Notch stimulates EGFR and suppresses the activity of TGF-β pathway [, ]. HES1 inhibits PTEN thus activates PI3/AKT pathway in CRC []. PI3K can inactivates GSK3β as their downstream target and KRAS can actives PI3K []. TGF-β superfamily signaling can activates oncogenic pathways (PI3K/AKT, MAPK/ERK, WNT, and Notch) in CRC []
Paper: Signaling pathways involved in colorectal cancer progression. Zahra Koveitypour, et al. Cell Biosci. 2019;9:97. PMC6889432, F5
Pathway figure: Notch, PI3K, TGFB, Wnt/B-catenin, and EGFR/Ras signaling pathways are interacting with each other
